Pathway: nitrate reduction (assimilation)
Organism: Escherichia coli (strain 55989 / EAEC)

Class: Nitrogen metabolism

Member: Cytochrome c-552, gene nrfA (EC55989_4565), UniProt B7LB19, EC 1.7.2.2
  6 Fe(III)-[cytochrome c] + NH4(+) + 2 H2O = 6 Fe(II)-[cytochrome c] + nitrite + 8 H(+) [RHEA:13089]
  Cofactors: Ca(2+), heme c
  Location: Periplasm
  Function: Catalyzes the reduction of nitrite to ammonia, consuming six electrons in the process.
  Evidence for the pathway: by sequence model
